MNXR106520: UDP-N-acetyl-D-glucosamine:protein beta-N-acetyl-D-glucosaminyltransferase

Reaction: UDP + H(+) + 4-N-(N-Acetyl-D-glucosaminyl)-protein = UDP-N-acetyl-alpha-D-glucosamine + Protein asparagine
Mass and charge balanced.
Compounds:
- UDP (MNXM1102128; chebi:58223), C9H11N2O12P2, charge -3, SMILES O=C1C=CN([C@@H]2O[C@H](COP(=O)([O-])OP(=O)([O-])[O-])[C@@H](O)[C@H]2O)C(=O)N1
- H(+) (MNXM1; mnx:PROTON), H, charge 1, SMILES [H+]
- 4-N-(N-Acetyl-D-glucosaminyl)-protein (MNXM730896; keggC:C04375), C13H20N4O8*2, charge 0, SMILES [*]NC(=O)[C@H](CC(=O)N[C@@H]1O[C@H](CO)[C@@H](O)[C@H](O)[C@H]1NC(C)=O)NC([*])=O
- UDP-N-acetyl-alpha-D-glucosamine (MNXM1104529; chebi:57705), C17H25N3O17P2, charge -2, SMILES CC(=O)N[C@H]1[C@@H](OP(=O)([O-])OP(=O)([O-])OC[C@H]2O[C@@H](N3C=CC(=O)NC3=O)[C@H](O)[C@@H]2O)O[C@H](CO)[C@@H](O)[C@@H]1O
- Protein asparagine (MNXM145923; keggC:C03021), C5H7N3O3*2, charge 0, SMILES [*]NC(=O)[C@H](CC(N)=O)NC([*])=O
EC numbers: 2.4.1.94 (protein N-acetylglucosaminyltransferase)

The same reaction in each source database:
- KEGG R00417 (UDP-N-acetyl-D-glucosamine:protein beta-N-acetyl-D-glucosaminyltransferase): UDP-N-acetyl-alpha-D-glucosamine + Protein asparagine <=> UDP + 4-N-(N-Acetyl-D-glucosaminyl)-protein
- ModelSEED rxn14380 (UDP-N-acetyl-D-glucosamine:protein beta-N-acetyl-D-glucosaminyltransferase; R00417; UDP-N-acetyl-D-glucosamine:proteinbeta-N-acetyl-D-glucosaminyltransferase): UDP-N-acetylglucosamine + Protein asparagine = UDP + 4-N-(N-Acetyl-D-glucosaminyl)-protein
